Organism: Mus musculus

Receptors in cell-cell communication lists:
- Gnai2 (Guanine nucleotide-binding protein G(i) subunit alpha-2): listed by Baccin 2020, OmniPath ligrecextra; most lists have ligand and receptor the other way round; membrane ligand; curators' verdict: not expressed; PMID 8552586, 17891229

Ligand: Tshr
Protein name: Thyrotropin receptor